SEA4 (SGD:S000000200)
Organism: Saccharomyces cerevisiae S288C
Type: Gene Ontology causal activity model

Annotated activities:
- SEA4 acts in positive regulation of TORC1 signaling [PMID 23716719]
- SEA4 has zinc ion binding [PMID 30358795]
Other statements:
- SEA4 (located in cytoplasm) [PMID 14562095]
- SEA4 (part of Seh1-associated complex) [PMID 21454883]